# GPR15
Organism: Homo sapiens
Identifier: P49685
Protein name: G protein-coupled receptor 15

Regulation collected from pathway and interaction resources:
- GPR15LG (Protein GPR15LG) activates GPR15 [CellPhoneDB, scConnect; PMID 28900043, 31675498]
- PRKCA (Protein kinase C alpha type) acts on GPR15 [PhosphoSite; PMID 28615320]
- Signalling regulators without a cited paper, each acts on GPR15: PRKACA [PhosphoSite]
- FOXP3 (Forkhead box protein P3) regulates transcription of GPR15 [HTRIdb; PMID 20554955]
- Phosphorylation at Ser357 by PRKACA [PhosphoSite]; PRKCA [PhosphoSite]

Intercellular roles and location: cell surface, intracellular, plasma membrane, receptor, transmembrane